Heterotrimeric GPCR signaling pathway (through G alpha q, PLC beta and ERK cascade) ( GPCR signaling (G alpha q) ) (part 7 of 14)
Source: INOH, through Pathway Commons. Organism: Homo sapiens.
The pairs below are inferred automatically from reactions and complexes. Any citations are for those, not for the pair itself. Where INOH names a whole class, such as kinases, every member is listed, tested or not.

Relations between its molecules:
- Found in complexes with one another: BMP4, FZD10 [PMID 14734786].
- Found in complexes with one another: BMP5, FZD10 [PMID 14734786].
- Found in complexes with one another: BMP6, FZD10 [PMID 14734786].
- Found in complexes with one another: BMP7, FZD10 [PMID 14734786].
- Found in complexes with one another: BMP8B, FZD10 [PMID 14734786].
- Found in complexes with one another: BTC, FZD10 [PMID 14734786].
- Found in complexes with one another: CALCA, FZD10 [PMID 14734786].
- Found in complexes with one another: CALCB, FZD10 [PMID 14734786].
- Found in complexes with one another: CCK, FZD10 [PMID 14734786].
- Found in complexes with one another: CD40LG, FZD10 [PMID 14734786].
- Found in complexes with one another: CD80, FZD10 [PMID 14734786].
- Found in complexes with one another: CD86, FZD10 [PMID 14734786].
- Found in complexes with one another: CGA, FZD10 [PMID 14734786].
- Found in complexes with one another: CRH, FZD10 [PMID 14734786].
- Found in complexes with one another: CSF2, FZD10 [PMID 14734786].
- Found in complexes with one another: CSF3, FZD10 [PMID 14734786].
- Found in complexes with one another: CXCL8, FZD10 [PMID 14734786].
- Found in complexes with one another: DBI, FZD10 [PMID 14734786].
- Found in complexes with one another: DHH, FZD10 [PMID 14734786].
- Found in complexes with one another: DLL1, FZD10 [PMID 14734786].
- Found in complexes with one another: DLL3, FZD10 [PMID 14734786].
- Found in complexes with one another: DLL4, FZD10 [PMID 14734786].
- Found in complexes with one another: EDN1, FZD10 [PMID 14734786].
- Found in complexes with one another: EDN2, FZD10 [PMID 14734786].
- Found in complexes with one another: EDN3, FZD10 [PMID 14734786].
- Found in complexes with one another: EGF, FZD10 [PMID 14734786].
- Found in complexes with one another: EPO, FZD10 [PMID 14734786].
- Found in complexes with one another: EREG, FZD10 [PMID 14734786].
- Found in complexes with one another: FASLG, FZD10 [PMID 14734786].
- Found in complexes with one another: FGF1, FZD10 [PMID 14734786].
- Found in complexes with one another: FGF10, FZD10 [PMID 14734786].
- Found in complexes with one another: FGF11, FZD10 [PMID 14734786].
- Found in complexes with one another: FGF13, FZD10 [PMID 14734786].
- Found in complexes with one another: FGF14, FZD10 [PMID 14734786].
- Found in complexes with one another: FGF16, FZD10 [PMID 14734786].
- Found in complexes with one another: FGF17, FZD10 [PMID 14734786].
- Found in complexes with one another: FGF18, FZD10 [PMID 14734786].
- Found in complexes with one another: FGF19, FZD10 [PMID 14734786].
- Found in complexes with one another: FGF2, FZD10 [PMID 14734786].
- Found in complexes with one another: FGF20, FZD10 [PMID 14734786].
- Found in complexes with one another: FGF21, FZD10 [PMID 14734786].
- Found in complexes with one another: FGF22, FZD10 [PMID 14734786].
- Found in complexes with one another: FGF23, FZD10 [PMID 14734786].
- Found in complexes with one another: FGF3, FZD10 [PMID 14734786].
- Found in complexes with one another: FGF4, FZD10 [PMID 14734786].
- Found in complexes with one another: FGF5, FZD10 [PMID 14734786].
- Found in complexes with one another: FGF6, FZD10 [PMID 14734786].
- Found in complexes with one another: FGF7, FZD10 [PMID 14734786].
- Found in complexes with one another: FGF8, FZD10 [PMID 14734786].
- Found in complexes with one another: FGF9, FZD10 [PMID 14734786].
- Found in complexes with one another: FSHB, FZD10 [PMID 14734786].
- Found in complexes with one another: FZD10, GAL [PMID 14734786].
- Found in complexes with one another: FZD10, GAST [PMID 14734786].
- Found in complexes with one another: FZD10, GCG [PMID 14734786].
- Found in complexes with one another: FZD10, GDF10 [PMID 14734786].
- Found in complexes with one another: FZD10, GDF11 [PMID 14734786].
- Found in complexes with one another: FZD10, GDF2 [PMID 14734786].
- Found in complexes with one another: FZD10, GDF3 [PMID 14734786].
- Found in complexes with one another: FZD10, GDF5 [PMID 14734786].
- Found in complexes with one another: FZD10, GDF6 [PMID 14734786].
- Found in complexes with one another: FZD10, GDF7 [PMID 14734786].
- Found in complexes with one another: FZD10, GDF9 [PMID 14734786].
- Found in complexes with one another: FZD10, GDNF [PMID 14734786].
- Found in complexes with one another: FZD10, GH1 [PMID 14734786].
- Found in complexes with one another: FZD10, GHRH [PMID 14734786].
- Found in complexes with one another: FZD10, GIP [PMID 14734786].
- Found in complexes with one another: FZD10, GNRH1 [PMID 14734786].
- Found in complexes with one another: FZD10, GRP [PMID 14734786].
- Found in complexes with one another: FZD10, HBEGF [PMID 14734786].
- Found in complexes with one another: FZD10, HGF [PMID 14734786].
- Found in complexes with one another: FZD10, IFNA1 [PMID 14734786].
- Found in complexes with one another: FZD10, IFNA10 [PMID 14734786].
- Found in complexes with one another: FZD10, IFNA13 [PMID 14734786].
- Found in complexes with one another: FZD10, IFNA14 [PMID 14734786].
- Found in complexes with one another: FZD10, IFNA16 [PMID 14734786].
- Found in complexes with one another: FZD10, IFNA17 [PMID 14734786].
- Found in complexes with one another: FZD10, IFNA2 [PMID 14734786].
- Found in complexes with one another: FZD10, IFNA21 [PMID 14734786].
- Found in complexes with one another: FZD10, IFNA4 [PMID 14734786].
- Found in complexes with one another: FZD10, IFNA5 [PMID 14734786].
- Found in complexes with one another: FZD10, IFNA6 [PMID 14734786].
- Found in complexes with one another: FZD10, IFNA7 [PMID 14734786].
- Found in complexes with one another: FZD10, IFNA8 [PMID 14734786].
- Found in complexes with one another: FZD10, IFNB1 [PMID 14734786].
- Found in complexes with one another: FZD10, IFNG [PMID 14734786].
- Found in complexes with one another: FZD10, IFNW1 [PMID 14734786].
- Found in complexes with one another: FZD10, IGF1 [PMID 14734786].
- Found in complexes with one another: FZD10, IGF2 [PMID 14734786].
- Found in complexes with one another: FZD10, IHH [PMID 14734786].
- Found in complexes with one another: FZD10, IL10 [PMID 14734786].
- Found in complexes with one another: FZD10, IL11 [PMID 14734786].
- Found in complexes with one another: FZD10, IL12A [PMID 14734786].
- Found in complexes with one another: FZD10, IL12B [PMID 14734786].
- Found in complexes with one another: FZD10, IL13 [PMID 14734786].
- Found in complexes with one another: FZD10, IL15 [PMID 14734786].
- Found in complexes with one another: FZD10, IL16 [PMID 14734786].
- Found in complexes with one another: FZD10, IL17A [PMID 14734786].
- Found in complexes with one another: FZD10, IL18 [PMID 14734786].
- Found in complexes with one another: FZD10, IL1A [PMID 14734786].
- Found in complexes with one another: FZD10, IL1B [PMID 14734786].
- Found in complexes with one another: FZD10, IL3 [PMID 14734786].
- Found in complexes with one another: FZD10, IL4 [PMID 14734786].
- Found in complexes with one another: FZD10, IL5 [PMID 14734786].
- Found in complexes with one another: FZD10, IL6 [PMID 14734786].
- Found in complexes with one another: FZD10, IL7 [PMID 14734786].
- Found in complexes with one another: FZD10, IL9 [PMID 14734786].
- Found in complexes with one another: FZD10, INHA [PMID 14734786].
- Found in complexes with one another: FZD10, INHBA [PMID 14734786].
- Found in complexes with one another: FZD10, INHBB [PMID 14734786].
- Found in complexes with one another: FZD10, INHBC [PMID 14734786].
- Found in complexes with one another: FZD10, INHBE [PMID 14734786].
- Found in complexes with one another: FZD10, INS [PMID 14734786].
- Found in complexes with one another: FZD10, JAG1 [PMID 14734786].
- Found in complexes with one another: FZD10, JAG2 [PMID 14734786].
- Found in complexes with one another: FZD10, KITLG [PMID 14734786].
- Found in complexes with one another: FZD10, KNG1 [PMID 14734786].
- Found in complexes with one another: FZD10, LEP [PMID 14734786].
- Found in complexes with one another: FZD10, LHB [PMID 14734786].
- Found in complexes with one another: FZD10, LIF [PMID 14734786].
- Found in complexes with one another: FZD10, LTA [PMID 14734786].
- Found in complexes with one another: FZD10, MLN [PMID 14734786].
- Found in complexes with one another: FZD10, MSTN [PMID 14734786].
- Found in complexes with one another: FZD10, NDP [PMID 14734786].
- Found in complexes with one another: FZD10, NGF [PMID 14734786].
- Found in complexes with one another: FZD10, NODAL [PMID 14734786].
- Found in complexes with one another: FZD10, NPPA [PMID 14734786].
- Found in complexes with one another: FZD10, NPY [PMID 14734786].
- Found in complexes with one another: FZD10, NRG1 [PMID 14734786].
- Found in complexes with one another: FZD10, NRG2 [PMID 14734786].
- Found in complexes with one another: FZD10, NRG3 [PMID 14734786].
- Found in complexes with one another: FZD10, NRG4 [PMID 14734786].
- Found in complexes with one another: FZD10, NTF3 [PMID 14734786].
- Found in complexes with one another: FZD10, NTF4 [PMID 14734786].
- Found in complexes with one another: FZD10, OXT [PMID 14734786].
- Found in complexes with one another: FZD10, PDGFA [PMID 14734786].
- Found in complexes with one another: FZD10, PDGFB [PMID 14734786].
- Found in complexes with one another: FZD10, POMC [PMID 14734786].
- Found in complexes with one another: FZD10, PPY [PMID 14734786].
- Found in complexes with one another: FZD10, PRL [PMID 14734786].
- Found in complexes with one another: FZD10, PRLH [PMID 14734786].
- Found in complexes with one another: FZD10, PYY [PMID 14734786].
- Found in complexes with one another: FZD10, SCT [PMID 14734786].
- Found in complexes with one another: FZD10, SHH [PMID 14734786].
- Found in complexes with one another: FZD10, SST [PMID 14734786].
- Found in complexes with one another: FZD10, TAC1 [PMID 14734786].
- Found in complexes with one another: FZD10, TAC3 [PMID 14734786].
- Found in complexes with one another: FZD10, TGFA [PMID 14734786].
- Found in complexes with one another: FZD10, TGFB1 [PMID 14734786].
- Found in complexes with one another: FZD10, TGFB2 [PMID 14734786].
- Found in complexes with one another: FZD10, TGFB3 [PMID 14734786].
- Found in complexes with one another: FZD10, THPO [PMID 14734786].
- Found in complexes with one another: FZD10, TNF [PMID 14734786].
- Found in complexes with one another: FZD10, TNFSF10 [PMID 14734786].
- Found in complexes with one another: FZD10, TRH [PMID 14734786].
- Found in complexes with one another: FZD10, TSHB [PMID 14734786].
- Found in complexes with one another: FZD10, TXLNA [PMID 14734786].
- Found in complexes with one another: FZD10, VEGFA [PMID 14734786].
- Found in complexes with one another: FZD10, VEGFB [PMID 14734786].
- Found in complexes with one another: FZD10, VEGFC [PMID 14734786].
- Found in complexes with one another: FZD10, VEGFD [PMID 14734786].
- Found in complexes with one another: FZD10, VIP [PMID 14734786].
- Found in complexes with one another: FZD10, WNT1 [PMID 14734786].
- Found in complexes with one another: FZD10, WNT10A [PMID 14734786].
- Found in complexes with one another: FZD10, WNT10B [PMID 14734786].
- Found in complexes with one another: FZD10, WNT11 [PMID 14734786].
- Found in complexes with one another: FZD10, WNT16 [PMID 14734786].
- Found in complexes with one another: FZD10, WNT2 [PMID 14734786].
- Found in complexes with one another: FZD10, WNT2B [PMID 14734786].
- Found in complexes with one another: FZD10, WNT3 [PMID 14734786].
- Found in complexes with one another: FZD10, WNT3A [PMID 14734786].
- Found in complexes with one another: FZD10, WNT4 [PMID 14734786].
- Found in complexes with one another: FZD10, WNT5A [PMID 14734786].
- Found in complexes with one another: FZD10, WNT5B [PMID 14734786].
- Found in complexes with one another: FZD10, WNT6 [PMID 14734786].
- Found in complexes with one another: FZD10, WNT7A [PMID 14734786].
- Found in complexes with one another: FZD10, WNT7B [PMID 14734786].
- Found in complexes with one another: FZD10, WNT8A [PMID 14734786].
- Found in complexes with one another: FZD10, WNT8B [PMID 14734786].
- Found in complexes with one another: FZD10, WNT9A [PMID 14734786].
- Found in complexes with one another: FZD10, WNT9B [PMID 14734786].
- Found in complexes with one another: FZD2, GNAQ, GNB3, GNGT2 [PMID 14734786].
- Found in complexes with one another: FZD2, GNB5 [PMID 14734786].
- Found in complexes with one another: AGT, FZD2 [PMID 14734786].
- Found in complexes with one another: AREG, FZD2 [PMID 14734786].
- Found in complexes with one another: AVP, FZD2 [PMID 14734786].
- Found in complexes with one another: BDNF, FZD2 [PMID 14734786].
- Found in complexes with one another: BMP10, FZD2 [PMID 14734786].
- Found in complexes with one another: BMP15, FZD2 [PMID 14734786].
- Found in complexes with one another: BMP2, FZD2 [PMID 14734786].
- Found in complexes with one another: BMP3, FZD2 [PMID 14734786].
- Found in complexes with one another: BMP4, FZD2 [PMID 14734786].
- Found in complexes with one another: BMP5, FZD2 [PMID 14734786].
- Found in complexes with one another: BMP6, FZD2 [PMID 14734786].
- Found in complexes with one another: BMP7, FZD2 [PMID 14734786].
- Found in complexes with one another: BMP8B, FZD2 [PMID 14734786].
- Found in complexes with one another: BTC, FZD2 [PMID 14734786].
- Found in complexes with one another: CALCA, FZD2 [PMID 14734786].
- Found in complexes with one another: CALCB, FZD2 [PMID 14734786].
- Found in complexes with one another: CCK, FZD2 [PMID 14734786].
- Found in complexes with one another: CD40LG, FZD2 [PMID 14734786].
- Found in complexes with one another: CD80, FZD2 [PMID 14734786].
- Found in complexes with one another: CD86, FZD2 [PMID 14734786].
- Found in complexes with one another: CGA, FZD2 [PMID 14734786].
- Found in complexes with one another: CRH, FZD2 [PMID 14734786].
- Found in complexes with one another: CSF2, FZD2 [PMID 14734786].
- Found in complexes with one another: CSF3, FZD2 [PMID 14734786].
- Found in complexes with one another: CXCL8, FZD2 [PMID 14734786].
- Found in complexes with one another: DBI, FZD2 [PMID 14734786].
- Found in complexes with one another: DHH, FZD2 [PMID 14734786].
- Found in complexes with one another: DLL1, FZD2 [PMID 14734786].
- Found in complexes with one another: DLL3, FZD2 [PMID 14734786].
- Found in complexes with one another: DLL4, FZD2 [PMID 14734786].
- Found in complexes with one another: EDN1, FZD2 [PMID 14734786].
- Found in complexes with one another: EDN2, FZD2 [PMID 14734786].
- Found in complexes with one another: EDN3, FZD2 [PMID 14734786].
- Found in complexes with one another: EGF, FZD2 [PMID 14734786].
- Found in complexes with one another: EPO, FZD2 [PMID 14734786].
- Found in complexes with one another: EREG, FZD2 [PMID 14734786].
- Found in complexes with one another: FASLG, FZD2 [PMID 14734786].
- Found in complexes with one another: FGF1, FZD2 [PMID 14734786].
- Found in complexes with one another: FGF10, FZD2 [PMID 14734786].
- Found in complexes with one another: FGF11, FZD2 [PMID 14734786].
- Found in complexes with one another: FGF13, FZD2 [PMID 14734786].
- Found in complexes with one another: FGF14, FZD2 [PMID 14734786].
- Found in complexes with one another: FGF16, FZD2 [PMID 14734786].
- Found in complexes with one another: FGF17, FZD2 [PMID 14734786].
- Found in complexes with one another: FGF18, FZD2 [PMID 14734786].
- Found in complexes with one another: FGF19, FZD2 [PMID 14734786].
- Found in complexes with one another: FGF2, FZD2 [PMID 14734786].
- Found in complexes with one another: FGF20, FZD2 [PMID 14734786].
- Found in complexes with one another: FGF21, FZD2 [PMID 14734786].
- Found in complexes with one another: FGF22, FZD2 [PMID 14734786].
- Found in complexes with one another: FGF23, FZD2 [PMID 14734786].
- Found in complexes with one another: FGF3, FZD2 [PMID 14734786].
- Found in complexes with one another: FGF4, FZD2 [PMID 14734786].
- Found in complexes with one another: FGF5, FZD2 [PMID 14734786].
- Found in complexes with one another: FGF6, FZD2 [PMID 14734786].
- Found in complexes with one another: FGF7, FZD2 [PMID 14734786].
- Found in complexes with one another: FGF8, FZD2 [PMID 14734786].
- Found in complexes with one another: FGF9, FZD2 [PMID 14734786].
- Found in complexes with one another: FSHB, FZD2 [PMID 14734786].
- Found in complexes with one another: FZD2, GAL [PMID 14734786].
- Found in complexes with one another: FZD2, GAST [PMID 14734786].
- Found in complexes with one another: FZD2, GCG [PMID 14734786].
- Found in complexes with one another: FZD2, GDF10 [PMID 14734786].
- Found in complexes with one another: FZD2, GDF11 [PMID 14734786].
- Found in complexes with one another: FZD2, GDF2 [PMID 14734786].
- Found in complexes with one another: FZD2, GDF3 [PMID 14734786].
- Found in complexes with one another: FZD2, GDF5 [PMID 14734786].
- Found in complexes with one another: FZD2, GDF6 [PMID 14734786].
- Found in complexes with one another: FZD2, GDF7 [PMID 14734786].
- Found in complexes with one another: FZD2, GDF9 [PMID 14734786].
- Found in complexes with one another: FZD2, GDNF [PMID 14734786].
- Found in complexes with one another: FZD2, GH1 [PMID 14734786].
- Found in complexes with one another: FZD2, GHRH [PMID 14734786].
- Found in complexes with one another: FZD2, GIP [PMID 14734786].
- Found in complexes with one another: FZD2, GNRH1 [PMID 14734786].
- Found in complexes with one another: FZD2, GRP [PMID 14734786].
- Found in complexes with one another: FZD2, HBEGF [PMID 14734786].
- Found in complexes with one another: FZD2, HGF [PMID 14734786].
- Found in complexes with one another: FZD2, IFNA1 [PMID 14734786].
- Found in complexes with one another: FZD2, IFNA10 [PMID 14734786].
- Found in complexes with one another: FZD2, IFNA13 [PMID 14734786].
- Found in complexes with one another: FZD2, IFNA14 [PMID 14734786].
- Found in complexes with one another: FZD2, IFNA16 [PMID 14734786].
- Found in complexes with one another: FZD2, IFNA17 [PMID 14734786].
- Found in complexes with one another: FZD2, IFNA2 [PMID 14734786].
- Found in complexes with one another: FZD2, IFNA21 [PMID 14734786].
- Found in complexes with one another: FZD2, IFNA4 [PMID 14734786].
- Found in complexes with one another: FZD2, IFNA5 [PMID 14734786].
- Found in complexes with one another: FZD2, IFNA6 [PMID 14734786].
- Found in complexes with one another: FZD2, IFNA7 [PMID 14734786].
- Found in complexes with one another: FZD2, IFNA8 [PMID 14734786].
- Found in complexes with one another: FZD2, IFNB1 [PMID 14734786].
- Found in complexes with one another: FZD2, IFNG [PMID 14734786].
- Found in complexes with one another: FZD2, IFNW1 [PMID 14734786].
- Found in complexes with one another: FZD2, IGF1 [PMID 14734786].
- Found in complexes with one another: FZD2, IGF2 [PMID 14734786].
- Found in complexes with one another: FZD2, IHH [PMID 14734786].
- Found in complexes with one another: FZD2, IL10 [PMID 14734786].
- Found in complexes with one another: FZD2, IL11 [PMID 14734786].
- Found in complexes with one another: FZD2, IL12A [PMID 14734786].
- Found in complexes with one another: FZD2, IL12B [PMID 14734786].
- Found in complexes with one another: FZD2, IL13 [PMID 14734786].
- Found in complexes with one another: FZD2, IL15 [PMID 14734786].
- Found in complexes with one another: FZD2, IL16 [PMID 14734786].
- Found in complexes with one another: FZD2, IL17A [PMID 14734786].
- Found in complexes with one another: FZD2, IL18 [PMID 14734786].
- Found in complexes with one another: FZD2, IL1A [PMID 14734786].
- Found in complexes with one another: FZD2, IL1B [PMID 14734786].
- Found in complexes with one another: FZD2, IL3 [PMID 14734786].
- Found in complexes with one another: FZD2, IL4 [PMID 14734786].
- Found in complexes with one another: FZD2, IL5 [PMID 14734786].
- Found in complexes with one another: FZD2, IL6 [PMID 14734786].
- Found in complexes with one another: FZD2, IL7 [PMID 14734786].
- Found in complexes with one another: FZD2, IL9 [PMID 14734786].
- Found in complexes with one another: FZD2, INHA [PMID 14734786].
- Found in complexes with one another: FZD2, INHBA [PMID 14734786].
- Found in complexes with one another: FZD2, INHBB [PMID 14734786].
- Found in complexes with one another: FZD2, INHBC [PMID 14734786].
- Found in complexes with one another: FZD2, INHBE [PMID 14734786].
- Found in complexes with one another: FZD2, INS [PMID 14734786].
- Found in complexes with one another: FZD2, JAG1 [PMID 14734786].
- Found in complexes with one another: FZD2, JAG2 [PMID 14734786].
- Found in complexes with one another: FZD2, KITLG [PMID 14734786].
- Found in complexes with one another: FZD2, KNG1 [PMID 14734786].
- Found in complexes with one another: FZD2, LEP [PMID 14734786].
- Found in complexes with one another: FZD2, LHB [PMID 14734786].
- Found in complexes with one another: FZD2, LIF [PMID 14734786].
- Found in complexes with one another: FZD2, LTA [PMID 14734786].
- Found in complexes with one another: FZD2, MLN [PMID 14734786].
- Found in complexes with one another: FZD2, MSTN [PMID 14734786].
- Found in complexes with one another: FZD2, NDP [PMID 14734786].
- Found in complexes with one another: FZD2, NGF [PMID 14734786].
- Found in complexes with one another: FZD2, NODAL [PMID 14734786].
- Found in complexes with one another: FZD2, NPPA [PMID 14734786].
- Found in complexes with one another: FZD2, NPY [PMID 14734786].
- Found in complexes with one another: FZD2, NRG1 [PMID 14734786].
- Found in complexes with one another: FZD2, NRG2 [PMID 14734786].
- Found in complexes with one another: FZD2, NRG3 [PMID 14734786].
- Found in complexes with one another: FZD2, NRG4 [PMID 14734786].
- Found in complexes with one another: FZD2, NTF3 [PMID 14734786].
- Found in complexes with one another: FZD2, NTF4 [PMID 14734786].
- Found in complexes with one another: FZD2, OXT [PMID 14734786].
- Found in complexes with one another: FZD2, PDGFA [PMID 14734786].
- Found in complexes with one another: FZD2, PDGFB [PMID 14734786].
- Found in complexes with one another: FZD2, POMC [PMID 14734786].
- Found in complexes with one another: FZD2, PPY [PMID 14734786].
- Found in complexes with one another: FZD2, PRL [PMID 14734786].
- Found in complexes with one another: FZD2, PRLH [PMID 14734786].
- Found in complexes with one another: FZD2, PYY [PMID 14734786].
- Found in complexes with one another: FZD2, SCT [PMID 14734786].
- Found in complexes with one another: FZD2, SHH [PMID 14734786].
- Found in complexes with one another: FZD2, SST [PMID 14734786].
- Found in complexes with one another: FZD2, TAC1 [PMID 14734786].
- Found in complexes with one another: FZD2, TAC3 [PMID 14734786].
- Found in complexes with one another: FZD2, TGFA [PMID 14734786].
- Found in complexes with one another: FZD2, TGFB1 [PMID 14734786].
- Found in complexes with one another: FZD2, TGFB2 [PMID 14734786].
- Found in complexes with one another: FZD2, TGFB3 [PMID 14734786].
- Found in complexes with one another: FZD2, THPO [PMID 14734786].
- Found in complexes with one another: FZD2, TNF [PMID 14734786].
- Found in complexes with one another: FZD2, TNFSF10 [PMID 14734786].
- Found in complexes with one another: FZD2, TRH [PMID 14734786].
- Found in complexes with one another: FZD2, TSHB [PMID 14734786].
- Found in complexes with one another: FZD2, TXLNA [PMID 14734786].
- Found in complexes with one another: FZD2, VEGFA [PMID 14734786].
- Found in complexes with one another: FZD2, VEGFB [PMID 14734786].
- Found in complexes with one another: FZD2, VEGFC [PMID 14734786].
- Found in complexes with one another: FZD2, VEGFD [PMID 14734786].
- Found in complexes with one another: FZD2, VIP [PMID 14734786].
- Found in complexes with one another: FZD2, WNT1 [PMID 14734786].
- Found in complexes with one another: FZD2, WNT10A [PMID 14734786].
- Found in complexes with one another: FZD2, WNT10B [PMID 14734786].
- Found in complexes with one another: FZD2, WNT11 [PMID 14734786].
- Found in complexes with one another: FZD2, WNT16 [PMID 14734786].
- Found in complexes with one another: FZD2, WNT2 [PMID 14734786].
- Found in complexes with one another: FZD2, WNT2B [PMID 14734786].
- Found in complexes with one another: FZD2, WNT3 [PMID 14734786].
- Found in complexes with one another: FZD2, WNT3A [PMID 14734786].
- Found in complexes with one another: FZD2, WNT4 [PMID 14734786].
- Found in complexes with one another: FZD2, WNT5A [PMID 14734786].
- Found in complexes with one another: FZD2, WNT5B [PMID 14734786].
- Found in complexes with one another: FZD2, WNT6 [PMID 14734786].
- Found in complexes with one another: FZD2, WNT7A [PMID 14734786].
- Found in complexes with one another: FZD2, WNT7B [PMID 14734786].
- Found in complexes with one another: FZD2, WNT8A [PMID 14734786].
- Found in complexes with one another: FZD2, WNT8B [PMID 14734786].
- Found in complexes with one another: FZD2, WNT9A [PMID 14734786].
- Found in complexes with one another: FZD2, WNT9B [PMID 14734786].
- Found in complexes with one another: FZD3, GNAQ, GNB3, GNGT2 [PMID 14734786].
- Found in complexes with one another: FZD3, GNB5 [PMID 14734786].
- Found in complexes with one another: AGT, FZD3 [PMID 14734786].
- Found in complexes with one another: AREG, FZD3 [PMID 14734786].
- Found in complexes with one another: AVP, FZD3 [PMID 14734786].
- Found in complexes with one another: BDNF, FZD3 [PMID 14734786].
- Found in complexes with one another: BMP10, FZD3 [PMID 14734786].
- Found in complexes with one another: BMP15, FZD3 [PMID 14734786].
- Found in complexes with one another: BMP2, FZD3 [PMID 14734786].
- Found in complexes with one another: BMP3, FZD3 [PMID 14734786].
- Found in complexes with one another: BMP4, FZD3 [PMID 14734786].
- Found in complexes with one another: BMP5, FZD3 [PMID 14734786].
- Found in complexes with one another: BMP6, FZD3 [PMID 14734786].
- Found in complexes with one another: BMP7, FZD3 [PMID 14734786].
- Found in complexes with one another: BMP8B, FZD3 [PMID 14734786].
- Found in complexes with one another: BTC, FZD3 [PMID 14734786].
- Found in complexes with one another: CALCA, FZD3 [PMID 14734786].
- Found in complexes with one another: CALCB, FZD3 [PMID 14734786].
- Found in complexes with one another: CCK, FZD3 [PMID 14734786].
- Found in complexes with one another: CD40LG, FZD3 [PMID 14734786].
- Found in complexes with one another: CD80, FZD3 [PMID 14734786].
- Found in complexes with one another: CD86, FZD3 [PMID 14734786].
- Found in complexes with one another: CGA, FZD3 [PMID 14734786].
- Found in complexes with one another: CRH, FZD3 [PMID 14734786].
- Found in complexes with one another: CSF2, FZD3 [PMID 14734786].
- Found in complexes with one another: CSF3, FZD3 [PMID 14734786].
- Found in complexes with one another: CXCL8, FZD3 [PMID 14734786].
- Found in complexes with one another: DBI, FZD3 [PMID 14734786].
- Found in complexes with one another: DHH, FZD3 [PMID 14734786].
- Found in complexes with one another: DLL1, FZD3 [PMID 14734786].
- Found in complexes with one another: DLL3, FZD3 [PMID 14734786].
- Found in complexes with one another: DLL4, FZD3 [PMID 14734786].
- Found in complexes with one another: EDN1, FZD3 [PMID 14734786].
- Found in complexes with one another: EDN2, FZD3 [PMID 14734786].
- Found in complexes with one another: EDN3, FZD3 [PMID 14734786].
- Found in complexes with one another: EGF, FZD3 [PMID 14734786].
- Found in complexes with one another: EPO, FZD3 [PMID 14734786].
- Found in complexes with one another: EREG, FZD3 [PMID 14734786].
- Found in complexes with one another: FASLG, FZD3 [PMID 14734786].
- Found in complexes with one another: FGF1, FZD3 [PMID 14734786].
- Found in complexes with one another: FGF10, FZD3 [PMID 14734786].
- Found in complexes with one another: FGF11, FZD3 [PMID 14734786].
- Found in complexes with one another: FGF13, FZD3 [PMID 14734786].
- Found in complexes with one another: FGF14, FZD3 [PMID 14734786].
- Found in complexes with one another: FGF16, FZD3 [PMID 14734786].
- Found in complexes with one another: FGF17, FZD3 [PMID 14734786].
- Found in complexes with one another: FGF18, FZD3 [PMID 14734786].
- Found in complexes with one another: FGF19, FZD3 [PMID 14734786].
- Found in complexes with one another: FGF2, FZD3 [PMID 14734786].
- Found in complexes with one another: FGF20, FZD3 [PMID 14734786].
- Found in complexes with one another: FGF21, FZD3 [PMID 14734786].
- Found in complexes with one another: FGF22, FZD3 [PMID 14734786].
- Found in complexes with one another: FGF23, FZD3 [PMID 14734786].
- Found in complexes with one another: FGF3, FZD3 [PMID 14734786].
- Found in complexes with one another: FGF4, FZD3 [PMID 14734786].